MNXR169106: reaction in the MetaNetX namespace

Reaction: N-acetylneuraminate + a ganglioside GM1 = a ganglioside GD1a + H2O
Mass and charge balanced.
Compounds:
- N-acetylneuraminate (MNXM1106046; chebi:35418), C11H18NO9, charge -1, SMILES CC(=O)N[C@H]1[C@H]([C@H](O)[C@H](O)CO)OC(O)(C(=O)[O-])C[C@@H]1O
- a ganglioside GM1 (MNXM152663; chebi:82639), C41H66N3O31*2, charge -1, SMILES [*]C(=O)N[C@@H](CO[C@@H]1O[C@H](CO)[C@@H](O[C@@H]2O[C@H](CO)[C@H](O[C@@H]3O[C@H](CO)[C@H](O)[C@H](O[C@@H]4O[C@H](CO)[C@H](O)[C@H](O)[C@H]4O)[C@H]3NC(C)=O)[C@H](O[C@]3(C(=O)[O-])C[C@H](O)[C@@H](NC(C)=O)[C@H]([C@H](O)[C@H](O)CO)O3)[C@H]2O)[C@H](O)[C@H]1O)[C@@H]([*])O
- a ganglioside GD1a (MNXM147033; chebi:82637), C52H82N4O39*2, charge -2, SMILES [*]C(=O)N[C@@H](CO[C@@H]1O[C@H](CO)[C@@H](O[C@@H]2O[C@H](CO)[C@H](O[C@@H]3O[C@H](CO)[C@H](O)[C@H](O[C@@H]4O[C@H](CO)[C@H](O)[C@H](O[C@]5(C(=O)[O-])C[C@H](O)[C@@H](NC(C)=O)[C@H]([C@H](O)[C@H](O)CO)O5)[C@H]4O)[C@H]3NC(C)=O)[C@H](O[C@]3(C(=O)[O-])C[C@H](O)[C@@H](NC(C)=O)[C@H]([C@H](O)[C@H](O)CO)O3)[C@H]2O)[C@H](O)[C@H]1O)[C@@H]([*])O
- H2O (WATER; mnx:WATER), H2O, charge 0, SMILES [H]O[H]

The same reaction in each source database:
- Rhea 47832: a ganglioside GD1a + H2O = a ganglioside GM1 + N-acetylneuraminate
